Text mining of the figure suggests these Homo sapiens genes: CASP3, NMUR1, CASP10, CASP14, CASP2, CASP1, CASP12, CASP4, CASP6, CASP7, CASP9, CASP5, CASP8

Caption: Model for potential functions of intracellular peptides. Top: Classical neuropeptides are produced within the secretory pathway by the selective processing of precursor proteins in the late Golgi and secretory vesicles by endopeptidases (prohormone convertases 1/3 and 2) and carboxypeptidase E., Following synthesis, peptides are stored in secretory vesicles and then secreted in a regulated fashion. Secreted peptides can interact with G protein-coupled receptors (GPCRs) located on adjacent cells, and are degraded by extracellular peptidases. Middle: The term “non-classical neuropeptide” is used to refer to peptides that are formed within the cytosol or other intracellular compartments and are secreted via an unknown mechanism where they can interact with GPCRs or other targets (enzymes, etc) on a nearby cell. In this proposed mechanism, signaling does not have to proceed from presynaptic to postsynaptic but can also occur in a retrograde fashion (similar to the signaling of non-classical neurotransmitters like NO and anandamide). The enzymes that produce the bioactive peptides are not known; candidates include proteasomes, calpains, caspases, and other intracellular proteases. Bottom: Intracellular peptides may also function by binding to proteins and either activating them (i.e. mimicking a protein-protein interaction) or blocking them (i.e. inhibiting a protein-protein interaction). This potential function is termed “microprotein” by analogy with microRNA. In addition to the intracellular proteases that cleave proteins into peptides, there are several peptidases within cells that further process peptides into smaller ones; these enzymes include thimet oligopeptidase (also known as endopeptidase 24.15), neurolysin (endopeptidase 24.16), insulin-degrading enzyme, and prolyl oligopeptidase. Degradation of cysolic peptides occurs via aminopeptidases and possibly via carboxypeptidases.
Paper: Analysis of mouse brain peptides using mass spectrometry-based peptidomics: Implications for novel functions ranging from non-classical neuropeptides to microproteins. Lloyd D. Fricker. Mol Biosyst. ;6(8):1355-1365. PMC2902593, F5
Pathway figure: Potential functions of intracellular peptides
